A biochemical reaction

[Equation]
9-cis-Violaxanthin <=> 9'-cis-Neoxanthin

[Compounds]
* 9'-cis-Neoxanthin (C13431, C40H56O4)
* 9-cis-Violaxanthin (C13433, C40H56O4)

[Substrate-product pairs]
* 9'-cis-Neoxanthin / 9-cis-Violaxanthin (RC01639)

[Pathways]
* Carotenoid biosynthesis (map00906)
* Metabolic pathways (map01100)
* Biosynthesis of secondary metabolites (map01110)

This reaction is violaxanthin-neoxanthin isomerase (epoxide-opening).
KEGG reaction R06951

[Enzymes]
* neoxanthin synthase (EC 5.3.99.9)

[Orthologs]
* neoxanthin synthase (NSY, K14594)
